Organism: Homo sapiens

## Subunits
BRCA1-associated RING domain protein 1 (BARD1, UniProt Q99728), EC 6.3.2.-. Probable E3 ubiquitin-protein ligase. The BRCA1-BARD1 heterodimer specifically mediates the formation of 'Lys-6'-linked polyubiquitin chains and coordinates a diverse range of cellular pathways such as DNA damage repair, ubiquitination and transcriptional regulation to maintain genomic stability. Plays a central role in the control of the cell cycle in response to DNA damage. Acts by mediating ubiquitin E3 ligase activity that is required for its tumor suppressor function. Also forms a heterodimer with CSTF1/CSTF-50 to modulate mRNA processing and RNAP II stability by inhibiting pre-mRNA 3' cleavage.
Breast cancer type 1 susceptibility protein (BRCA1, UniProt P38398), EC 6.3.2.-. E3 ubiquitin-protein ligase that specifically mediates the formation of 'Lys-6'-linked polyubiquitin chains and plays a central role in DNA repair by facilitating cellular responses to DNA damage. It is unclear whether it also mediates the formation of other types of polyubiquitin chains. The E3 ubiquitin-protein ligase activity is required for its tumor suppressor function. The BRCA1-BARD1 heterodimer coordinates a diverse range of cellular pathways such as DNA damage repair, ubiquitination and transcriptional regulation to maintain genomic stability. Regulates centrosomal microtubule nucleation. Required for normal cell cycle progression from G2 to mitosis. Required for appropriate cell cycle arrests after ionizing irradiation in both the S-phase and the G2 phase of the cell cycle. Involved in transcriptional regulation of P21 in response to DNA damage. Required for FANCD2 targeting to sites of DNA damage. May function as a transcriptional regulator. Inhibits lipid synthesis by binding to inactive phosphorylated ACACA and preventing its dephosphorylation. Contributes to homologous recombination repair (HRR) via its direct interaction with PALB2, fine-tunes recombinational repair partly through its modulatory role in the PALB2-dependent loading of BRCA2-RAD51 repair machinery at DNA breaks. Component of the BRCA1-RBBP8 complex which regulates CHEK1 activation and controls cell cycle G2/M checkpoints on DNA damage via BRCA1-mediated ubiquitination of RBBP8.
BRCA1-A complex subunit Abraxas (FAM175A, UniProt Q6UWZ7). Involved in DNA damage response and double-strand break (DSB) repair. Component of the BRCA1-A complex, acting as a central scaffold protein that assembles the various components of the complex and mediates the recruitment of BRCA1. The BRCA1-A complex specifically recognizes 'Lys-63'-linked ubiquitinated histones H2A and H2AX at DNA lesion sites, leading to target the BRCA1-BARD1 heterodimer to sites of DNA damage at DSBs. This complex also possesses deubiquitinase activity that specifically removes 'Lys-63'-linked ubiquitin on histones H2A and H2AX.
BRCA1-A complex subunit RAP80 (UIMC1, UniProt Q96RL1). Ubiquitin-binding protein that specifically recognizes and binds 'Lys-63'-linked ubiquitin. Plays a central role in the BRCA1-A complex by specifically binding 'Lys-63'-linked ubiquitinated histones H2A and H2AX at DNA lesions sites, leading to target the BRCA1-BARD1 heterodimer to sites of DNA damage at double-strand breaks (DSBs). The BRCA1-A complex also possesses deubiquitinase activity that specifically removes 'Lys-63'-linked ubiquitin on histones H2A and H2AX. Also weakly binds monoubiquitin but with much less affinity than 'Lys-63'-linked ubiquitin. May interact with monoubiquitinated histones H2A and H2B; the relevance of such results is however unclear in vivo. Does not bind Lys-48'-linked ubiquitin. May indirectly act as a transcriptional repressor by inhibiting the interaction of NR6A1 with the corepressor NCOR1.

Enzyme or complex: BRCA1 A complex